Organism: Mus musculus
Source: CORUM 5.0

Subunits:
1. Ccm2
2. Krit1
3. Pdcd10

Complex: Ccm2-Krit1-Ccm3 complex